pyrimidine ribonucleosides salvage III

Organism: Escherichia coli K-12 MG1655
Source: EcoCyc 27.1

Steps:
1. cytidine + H2O => D-ribofuranose + cytosine (EC 3.2.2.3; RXN0-361)
   enzyme: cytidine nucleosidase, encoded by rihC (b0030); evidence: experimental, PMID 11027694
   enzyme: cytidine nucleosidase, encoded by rihA (b0651); Km cytidine 524 µM; kcat cytidine 11.6 /s; evidence: experimental, PMID 16411753, 11027694
   enzyme: cytidine nucleosidase, encoded by rihB (b2162); Km cytidine 532 µM; evidence: experimental, PMID 11027694, 15130467, 14993681
2. H+ + H2O + cytosine => ammonium + uracil (EC 3.5.4.1; CYTDEAM-RXN)
   enzyme: cytosine deaminase, encoded by codA (b0337); cofactors: Fe2+; inhibited by Cu2+ (competitive), phosphonocytosine, o-phenanthroline, Zn2+ (competitive), hydrogen peroxide; Km cytosine 320 µM; kcat cytosine 185 /s; evidence: experimental, PMID 18880798, 8226944, 21545144, 21604715, 22411989. Note: Mn2+, Co2+, and Zn2+ can subsitute for Fe2+, but result in lower kcat values [PMID 8226944].

Genes (4): rihC, rihA, rihB, codA

Identifier: PWY-7195
Pathway class: Pyrimidine Nucleotides Salvage; Pyrimidine Ribonucleosides Degradation
Linked pathways: uracil -> uracil degradation III -> pyrimidine nucleobases salvage I

Summary:
General Background

The essential ribonucleoside triphosphates (UTP and CTP) can be synthesized either de novo (see superpathway of pyrimidine ribonucleotides de novo biosynthesis) or by utilizing free pyrimidine bases (uracil and cytosine) or their nucleosides (uridine and cytidine) by importing them from the environment. Both free bases and nucleosides can be imported into the cell by specialized transporters [PMID 8982282, 22616996, 22857534]. On the other hand, nucleotides (which are phosphorylated) can not be imported due to their negative charge, and thus can not be salvaged from the environment.

Salvage is very important for many types of organisms and cells. Any of the pyrimidine bases and pyrimidine nucleosides can in theory serve as a total source of pyrimidine for ribonucleoside triphosphates biosynthesis (and subsequently for deoxyribonucleoside triphosphates synthesis). It is well documented that yeast prefer to salvage nucleobases, while animals prefer the salvage of nucleosides.

About This Pathway

In this pathway, the pyrimidine nucleoside cytidine is first hydrolyzed to the nucleobase cytosine by removal of the ribose sugar by the enzyme ribonucleoside nucleosidase (EC 3.2.2.3). Cytosine is then deaminated by cytosine deaminase (EC 3.5.4.1) to the pyrimidine base uracil [PMID 10024464, 10469156].

The resulting uracil base can be salvaged to form a pyrimidine nucleotide (see pyrimidine nucleobases salvage I and pyrimidine ribonucleosides salvage I). Alternatively, uracil can be degraded to β-alanine by releasing NH3 and CO2 in a three step reductive pathway (uracil degradation I (reductive)). β-Alanine is a precursor of pentothenate and coenzyme A.

The overall metabolic outcome of this pathway, the conversion of cytidine to uracil, can also be achieved by a different pathway, as described in pyrimidine ribonucleosides salvage II.

Mammals and plants do not have either of the enzymes of this pathway, and thus can not salvage cytosine by this route. Instead they utilize a nucleoside kinase-based pathway (see pyrimidine nucleobases salvage I). Plants can also salvage pyrimidine nucleosides via the pathway pyrimidine ribonucleosides salvage II.
